A biochemical reaction

[Equation]
trans,trans-Farnesyl diphosphate <=> 2-cis,6-trans-Farnesyl diphosphate

[Compounds]
trans,trans-Farnesyl diphosphate (C00448, C15H28O7P2)
2-cis,6-trans-Farnesyl diphosphate (C16826, C15H28O7P2)

[Substrate-product pairs]
trans,trans-Farnesyl diphosphate / 2-cis,6-trans-Farnesyl diphosphate (RC00894)

This reaction is 2-trans,6-trans-farnesyl-diphosphate 2-cis-trans-isomerase.
KEGG reaction R08746

[Comment]
enzyme not yet characterized
